Drug: Aganepag isopropyl (USAN)
KEGG drug D09863

[Properties]
- Formula: C27H37NO4S
- Exact mass: 471.2443
- Mol weight: 471.65

[Efficacy]
- Antiglaucoma

[Comment]
- Treatment of glaucoma
- Chemical structure group: DG02023

[Cross-references]
- CAS: 910562-20-8
- PubChem: 135626620
- LigandBox: D09863
